Organism: Clostridium botulinum (strain Kyoto / Type A2)

Member: 7-cyano-7-deazaguanine synthase, gene queC (CLM_1798), UniProt C1FN27, EC 6.3.4.20
  7-carboxy-7-carbaguanine + NH4(+) + 2 ATP => 7-cyano-7-carbaguanine + 2 AMP + 2 diphosphate + 2 H(+) [RHEA:27982]
  7-carboxy-7-carbaguanine + ATP + H(+) => 7-carboxyadenylyl-7-carbaguanine + diphosphate [RHEA:85175]
  7-carboxyadenylyl-7-carbaguanine + NH4(+) => 7-amido-7-carbaguanine + AMP + 2 H(+) [RHEA:85179]
  7-amido-7-carbaguanine + ATP => 7-iminomethyladenylyl-7-carbaguanine + diphosphate [RHEA:85183]
  7-iminomethyladenylyl-7-carbaguanine => 7-cyano-7-carbaguanine + AMP + H(+) [RHEA:85187]
  Cofactors: Zn(2+)
  Function: Catalyzes the ATP-dependent conversion of 7-carboxy-7-deazaguanine (CDG) to 7-cyano-7-deazaguanine (preQ(0)).
  Evidence for the pathway: by sequence model

Pathway: 7-cyano-7-deazaguanine biosynthesis (purine metabolism) in Clostridium botulinum (strain Kyoto / Type A2).
